Possible Homo sapiens genes, matched automatically to the figure's text: BRAF, PTEN, MTOR, PDK1, SRC, YAP1
Possible Mus musculus genes, matched automatically to the figure's text: ras, Braf, Pten, Mtor, Pdk1, Src, Yap1

Caption: A proposed model depicting the role of integrin/Src/YAP1 axis in MAPK and PI3K/mTOR dual-inhibitor resistance. a In the sensitive cell lines, the MAPK or PI3K/mTOR pathway is continuously activated due to aberrant mutation or amplification, which leads to abnormal growth of melanoma cell. The combination of MAPK and PI3K/mTOR targeted therapy effectively induced melanoma cell death and inhibited the tumor growth. b In the MAPKi and PI3K/mTORi dual-resistant cell lines, the activation of integrin/Src/YAP1 signaling renders tolerance to MAPK and PI3K/mTOR dual inhibitors and inhibition of integrin or Src or YAP1 is capable to restore melanoma cell sensitivity to MAPKi and PI3K/mTORi, which leads to tumor growth inhibition
Paper: Integrin-Src-YAP1 signaling mediates the melanoma acquired resistance to MAPK and PI3K/mTOR dual targeted therapy. Chune Yu, et al. Mol Biomed. 2020 Dec;1:12. PMC8607431, F7
Pathway figure: Integrin-Src-YAP1 signaling mediates the melanoma acquired resistance to MAPK and PI3K/mTOR dual targeted therapy
